# fenoprofen
Type: synthetic organic, approved drug

Targets:
- COX-1 [PTGS1] (inhibitor, inhibition, non-selective; pIC50 6.8; human)
- SMCT1 [SLC5A8] (inhibitor, inhibition, non-selective; pIC50 4.6; human; PMID 16729224)